Curated chemical-gene interactions, Comparative Toxicogenomics Database
Organism: Sparus aurata

Effects on cell and tissue processes:
- [bisphenol A results in decreased lipid homeostasis] which results in increased abundance of the compound, in Liver (PMID 29933238)
- [diisononyl phthalate results in decreased lipid homeostasis] which results in increased abundance of the compound, in Liver (PMID 29933238)

Compound: Fatty Acids (MeSH D005227)
